Caption: (A) The parotid gland (orange), which is a major source of saliva, often becomes damaged when head and neck cancer patients receive radiation therapy (red waves) to kill or shrink their tumors (dark grey). (B) To explore ways to protect this sensitive gland, Feng et al. examined how the nutrient nitrate affected miniature pigs exposed to radiation. This revealed that the animals that do not receive additional nitrate before treatment experience a rapid decrease in salivary flow. Irradiated human parotid cells (top) had decreased levels of sialin (green), a protein that transports nitrates into serous acinar cells (blue rectangle) which produce saliva. As a result, the level of nitrate inside the cell drops, and EGFR (yellow) – one of the components of the EGFR-AKT-MAPK signaling pathway – remains in an inactive state (red dot). This causes the cells to die (apoptosis), perhaps explaining the decline in the flow of saliva in irradiated pigs and humans. Adding inorganic nitrate to the cells before treatment (bottom) increases sialin and therefore nitrate levels inside the cell. In turn, nitrate could increase the production of sialin, creating a positive feedback loop that allows the cell to maintain relatively stable amounts of sialin after radiation. This triggers the activation of EGFR (green dot), which stimulates the cell to grow and prevents programmed cell death.
Paper: Preventing collateral damage. Harry Quon, et al. eLife. 2021;10:e74319. PMC8562994, F1
Pathway figure: Dietary nitrate initiates a positive feedback that stimulates the growth and survival of serous acinar cells
